Relations of Homo sapiens NDUFS2 in PathBank, through Pathway Commons
Pathway Commons derived these pairs by rule from the database's reactions. Any PMIDs belong to those reactions, and may not test the pair.

NDUFS2 catalyses a step that follows the step catalysed by GAPDH; HSD17B3; HSD3B1; LDHA; MDH1; UGDH.
NDUFS2 catalyses a step that precedes the step catalysed by GAPDH; HSD17B3; HSD3B1; MDH1; NADK; UGDH.